Fcrl5 (MGI:MGI:3053558)
GO-CAM causal activity model. Organism: Mus musculus.

Annotated activities:
- Fcrl5 acts causally upstream of or within negative regulation of release of sequestered calcium ion into cytosol [PMID 23509253]
- Fcrl5 acts causally upstream of or within negative regulation of B cell receptor signaling pathway [PMID 23509253]
- Fcrl5 has protein binding; input Ptpn6 [PMID 23509253]
- Fcrl5 has protein binding; input Lyn [PMID 23509253]
Other statements:
- Fcrl5 (located in plasma membrane (part of B cell)) [PMID 23509253]
- Fcrl5 (part of signaling receptor complex) [PMID 23382219]